MNXR140139: nitrate reductase (cytochrome c)

Reaction: nitrite (MNXM107) [side 1] + 2 an oxidized c-type cytochrome (MNXM230) [side 2] + H2O (WATER) [side 1] = 2 H(+) (MNXM1) [side 2] + 2 a reduced c-type cytochrome (MNXM731959) [side 2] + nitrate (MNXM732398) [side 1]
Mass and charge balanced. Transport between compartments.
Compounds:
- nitrite (MNXM107; chebi:16301), NO2, charge -1, SMILES O=N[O-]
- an oxidized c-type cytochrome (MNXM230; metacycM:Cytochromes-C-Oxidized), C34H32FeN4O4S2*2, charge -1, SMILES [*]SC(C)C1=C(C)C2=CC3=C(C(C)S[*])C(C)=C4C=C5C(C)=C(CCC(=O)[O-])C6=[N+]5[Fe-]5(N7C(=CC1=[N+]25)C(C)=C(CCC(=O)[O-])C7=C6)N43
- H2O (WATER; mnx:WATER), H2O, charge 0, SMILES [H]O[H]
- H(+) (MNXM1; mnx:PROTON), H, charge 1, SMILES [H+]
- a reduced c-type cytochrome (MNXM731959; metacycM:Cytochromes-C-Reduced), C34H32FeN4O4S2*2, charge -2, SMILES [*]SC(C)C1=C(C)C2=CC3=C(C(C)S[*])C(C)=C4C=C5C(C)=C(CCC(=O)[O-])C6=[N+]5[Fe-2]5(N7C(=CC1=[N+]25)C(C)=C(CCC(=O)[O-])C7=C6)N43
- nitrate (MNXM732398; chebi:17632), NO3, charge -1, SMILES O=[N+]([O-])[O-]
EC numbers: 1.7.2

The same reaction in each source database:
- MetaCyc R247-RXN (nitrate reductase (cytochrome c)): 2 a reduced c-type cytochrome [outside] + 2 H+ [inside] + nitrate [inside] <= 2 an oxidized c-type cytochrome [outside] + nitrite [inside] + H2O [inside]
